# HRI (eukaryotic translation initiation factor 2 alpha kinase 1)

Organism: Homo sapiens
Source: Phospho.ELM

Substrates and sites (1):
- EIF2S1 (eukaryotic translation initiation factor 2 subunit alpha): S49 YNNIEGMILLSELSRRRIRSI; S52 IEGMILLSELSRRRIRSINKL; PMID 3352609
